Organism: Staphylococcus aureus (strain JH1)

Sub-pathway: L-threonine from L-aspartate
Step 4 of 5: Homoserine kinase, gene thrB (SaurJH1_1418), UniProt A6U1F0, EC 2.7.1.39
  L-homoserine + ATP = O-phospho-L-homoserine + ADP + H(+) [RHEA:13985]
  Location: Cytoplasm
  Function: Catalyzes the ATP-dependent phosphorylation of L-homoserine to L-homoserine phosphate.
  Evidence for the pathway: by sequence model

Pathway: L-threonine biosynthesis (amino-acid biosynthesis) in Staphylococcus aureus (strain JH1).
